Synj2 (MGI:MGI:1201671)
Organism: Mus musculus
Type: Gene Ontology causal activity model

Annotated activities:
- Synj2 has phosphatidylinositol-4,5-bisphosphate 5-phosphatase activity [PMID 9442075]